Regulon: IscR regulon
Organism: Shewanella sp W3-18-1
Source: RegPrecise 3
Regulator type: Transcription factor
Regulation mode: repressor
Size: 11 genes in 5 operons
Method: comparative genomics reconstruction; positions are relative to the first gene's start codon
Biological process: Iron-sulfur cluster biogenesis
Effector: Iron-sulfur cluster redox state
Regulator family: Rrf2
Regulator locus tag: Sputw3181_1861
Regulog: IscR - Shewanellaceae

Regulated operons:
Operon erpA
  Site: ATACTTGAACAAAATAGTCAGGTAA at -64 (score 5.8)
  erpA (Sputw3181_3041): ErpA, essential respiratory protein A / probable iron binding protein from the HesB_IscA_SufA family
Operon nfuA
  Site: AATTCTTACTAAAACACTCAGGTAT at -46 (score 5)
  nfuA (Sputw3181_0119): NfuA Fe-S protein maturation
Operon dnrN
  Site: ATTCCTGAGTGTTTTAGTCGGGTTT at -90 (score 5.6)
  dnrN (Sputw3181_3715): Nitric oxide-dependent regulator DnrN or NorA
Operon ygbA
  Site: ATATCCGAGTAACTGACTAAGGTAT at -29 (score 4.9)
  ygbA (Sputw3181_3804): hypothetical protein involved in nitrosative stress
Operon iscR-iscS-iscU-iscA-hscB-hscA-fdx
  Sites: TTACCTGAGTGTTTTAGTAGGACTT at -91 (score 4.3); ATACTTGACTAATTTACTCGGGTAT at -66 (score 6.4)
  iscR (Sputw3181_1861): Iron-sulfur cluster regulator IscR
  iscS (Sputw3181_1862): Cysteine desulfurase (EC 2.8.1.7), IscS subfamily
  iscU (Sputw3181_1863): Iron-sulfur cluster assembly scaffold protein IscU
  iscA (Sputw3181_1864): Iron binding protein IscA for iron-sulfur cluster assembly
  hscB (Sputw3181_1865): Chaperone protein HscB
  hscA (Sputw3181_1866): Chaperone protein HscA
  fdx (Sputw3181_1867): ferredoxin, 2Fe-2S type, ISC system
